# Heme A synthase (gene CTAA, UniProt Q0BQ20, HMDBP14061); also called HAS, Cytochrome aa3-controlling protein

Organism: Granulibacter bethesdensis CGDNIH1
EC: 1.17.99.9
Specific function: Catalyzes the oxidation of the C8 methyl side group on heme O porphyrin ring into a formyl group.
Domains: COX15-CtaA (PF02628)

## Pathways
Biosynthesis of cofactors (map01240); Biosynthesis of secondary metabolites (map01110); heme A biosynthesis; Oxidative phosphorylation (map00190); Porphyrin and chlorophyll metabolism (map00860); Two-component system (map02020)

## Gene Ontology
Biological process: heme a biosynthetic process
Cellular component: integral to membrane; plasma membrane
Molecular function: oxidoreductase activity, acting on the CH-CH group of donors

## References
PMID 17827295